GLC7 (SGD:S000000935)
Organism: Saccharomyces cerevisiae S288C
Type: Gene Ontology causal activity model

Annotated activities:
- GLC7 acts in regulation of cell cycle [mutant phenotype: PMID 9584086]
- GLC7 acts in regulation of cell shape (happens during single-celled organism vegetative growth phase) [genetic interaction: PMID 12477789]
- GLC7 acts in regulation of protein localization to cell division site involved in cytokinesis (input BNI1) [mutant phenotype: PMID 26771880]
- GLC7 acts in intracellular monoatomic ion homeostasis [mutant phenotype: PMID 11973298]
- GLC7 acts in regulation of cell budding [mutant phenotype: PMID 10639337]
- GLC7 acts in mitotic spindle assembly checkpoint signaling [mutant phenotype: PMID 10072380]
- GLC7 acts in telomere maintenance [genetic interaction: PMID 29529242]
- GLC7 acts in chromosome segregation [mutant phenotype: PMID 10072383]
- GLC7 acts in meiotic cell cycle [physical interaction: PMID 8754819]
- GLC7 acts in positive regulation of clathrin-dependent endocytosis [genetic interaction: PMID 12356757]
- GLC7 acts in regulation of glycogen biosynthetic process [mutant phenotype: PMID 1660885]
- GLC7 acts in positive regulation of mitotic actomyosin contractile ring assembly [mutant phenotype: PMID 26771880]
- GLC7 acts in protein localization to kinetochore [mutant phenotype: PMID 19948764]
- GLC7 acts in DNA replication checkpoint signaling [genetic interaction: PMID 19884341]
- GLC7 acts in response to unfolded protein [mutant phenotype: PMID 25730376]
- GLC7 acts in regulation of protein localization to cell division site involved in cytokinesis (input BNR1) [mutant phenotype: PMID 26771880]
- GLC7 acts in response to heat [mutant phenotype: PMID 10207049]
- GLC7 acts in regulation of mitotic cell cycle [mutant phenotype: PMID 23418575]
- GLC7 acts in ascospore formation [mutant phenotype: PMID 9584086]
- GLC7 acts in replication fork processing [mutant phenotype: PMID 19884341]
- GLC7 acts in DNA damage checkpoint signaling [mutant phenotype: PMID 19884341]
- GLC7 has protein serine/threonine phosphatase activity [direct assay: PMID 1660885]
Other statements:
- GLC7 (located in cell division site) [direct assay: PMID 26771880]
- GLC7 (located in cellular bud neck) [direct assay: PMID 11412094]
- GLC7 (located in kinetochore) [direct assay: PMID 19948764]
- GLC7 (located in mating projection base) [direct assay: PMID 10747092]
- GLC7 (located in nucleolus) [direct assay: PMID 11412094]
- GLC7 (located in nucleus) [direct assay: PMID 23418575]
- GLC7 (located in spindle pole body) [direct assay: PMID 10747092]
- GLC7 (part of mRNA cleavage and polyadenylation specificity factor complex) [direct assay: PMID 12819204]
- GLC7 (part of protein phosphatase type 1 complex) [direct assay: PMID 8289829]